Organism: Curcuma longa (Turmeric) (Curcuma domestica)

Member: Curcumin synthase 1, gene CURS1, UniProt C0SVZ6, EC 2.3.1.217
  (E)-feruloylacetyl-CoA + (E)-feruloyl-CoA + H2O = curcumin + CO2 + 2 CoA [RHEA:34823] PMID:19258320, PMID:21148316
  Evidence for the pathway: experimental (PMID:19258320)
Member: Curcumin synthase 2, gene CURS2, UniProt C6L7V8, EC 2.3.1.217
  (E)-feruloylacetyl-CoA + (E)-feruloyl-CoA + H2O = curcumin + CO2 + 2 CoA [RHEA:34823] PMID:19622354
  Evidence for the pathway: experimental (PMID:19622354)
Member: Curcumin synthase 3, gene CURS3, UniProt C6L7V9, EC 2.3.1.217, 2.3.1.219
  (E)-feruloylacetyl-CoA + (E)-feruloyl-CoA + H2O = curcumin + CO2 + 2 CoA [RHEA:34823] PMID:19622354
  (E)-feruloylacetyl-CoA + (E)-4-coumaroyl-CoA + H2O = demethoxycurcumin + CO2 + 2 CoA [RHEA:35139] PMID:19622354
  (4-coumaroyl)acetyl-CoA + 4-coumaroyl-CoA + H2O = bisdemethoxycurcumin + CO2 + 2 CoA [RHEA:35119] PMID:19622354
  Function: Catalyzes the synthesis of curcumin by condensing feruloyl-CoA with a diketide-CoA in the curcuminoid biosynthesis. Also acts as a demethoxycurcumin synthase by accepting 4-coumaroyl-CoA as a starter substrate instead of feruloyl-CoA.
  Evidence for the pathway: experimental (PMID:19622354)
Member: Phenylpropanoylacetyl-CoA synthase, gene DCS, UniProt C0SVZ5, EC 2.3.1.218
  (E)-feruloyl-CoA + malonyl-CoA + H(+) = (E)-feruloylacetyl-CoA + CO2 + CoA [RHEA:22500] PMID:19258320
  4-coumaroyl-CoA + malonyl-CoA + H(+) = (4-coumaroyl)acetyl-CoA + CO2 + CoA [RHEA:35115] PMID:19258320
  Evidence for the pathway: experimental (PMID:19258320)

Pathway: flavonoid biosynthesis (secondary metabolite biosynthesis) in Curcuma longa (Turmeric) (Curcuma domestica).
